Possible Homo sapiens genes, matched automatically to the figure's text: TMEM37

Caption: Pathway of resistance in NRS100 includes upregulation of SA signaling by JA suppression, induced PR-1 genes, accumulation of polayamines (spermidine and spermine), reinforcement of the cell wall, and production of secondary metabolites.
Paper: Novel resistance strategies to soybean cyst nematode (SCN) in wild soybean. Janice Kofsky, et al. Sci Rep. 2021;11:7967. PMC8041904, F4
Pathway figure: Pathway of resistance in NRS100 includes upregulation of SA signaling by JA suppression, induced PR-1 genes, accumulation of polayamines (spermidine and spermine), reinforcement of the cell wall, and production of secondary metabolites
